FUT7 (Homo sapiens): relations recorded in Comparative Toxicogenomics Database

FUT7 is affected by (R)-pantothenic acid [PMID 19397697]; 4-\{[(5,5,8,8-tetramethyl-5,6,7,8-tetrahydronaphthalen-2-yl)carbonyl]amino\}benzoic acid [PMID 16982809]; Arsenic Trioxide [PMID 20458559]; Rosiglitazone [PMID 16982809]; S-(1,2-dichlorovinyl)-L-cysteine [PMID 35811015]; disodium selenite [PMID 18175754]; lipopolysaccharide [PMID 35811015]; ozone [PMID 35430440]; sodium arsenite [PMID 29319823]; valproic acid [PMID 29154799].